Pathway: XMP biosynthesis via salvage pathway
Organism: Clostridium beijerinckii (strain ATCC 51743 / NCIMB 8052) (Clostridium acetobutylicum)

Class: Purine metabolism

Sub-pathway: XMP from xanthine
Step 1 of 1: Xanthine phosphoribosyltransferase, gene xpt (Cbei_2427), UniProt A6LW55, EC 2.4.2.22
  XMP + diphosphate = xanthine + 5-phospho-alpha-D-ribose 1-diphosphate [RHEA:10800]
  Location: Cytoplasm
  Evidence for the pathway: by sequence model
